Reaction: UDPglucuronate + Gemfibrozil <-> UDP + Gemfibrozil glucuronide (SABIO-RK)

Canis familiaris: glucuronosyltransferase (EC 2.4.1.17), UGT2B31 (Q6K1J1). Source: Cloning and characterisation of the first drug-metabolising canine UDP-glucuronosyltransferase of the 2B subfamily (PMID 12694866).
  - Gemfibrozil + UDPglucuronate => Gemfibrozil glucuronide + UDP; tissue liver; rate law Michaelis-Menten; recombinant; pH 7.4, 37 °C; Vmax/Km(Gemfibrozil) 1.5e-05 ± 1e-05 l g^-1 s^-1, concentration(UDPglucuronate) 0.002 M, concentration(unknown compound) 0.005 to 0.03 mg/ml, Vmax 1.867e-09 ± 9.833e-10 mol s^-1 g^-1, concentration(Gemfibrozil) 0 to 0.0005 M, Km(Gemfibrozil) 0.000139 ± 2.7e-05 M
Homo sapiens: glucuronosyltransferase (EC 2.4.1.17), UGT2B7 (P16662). Source: Cloning and characterisation of the first drug-metabolising canine UDP-glucuronosyltransferase of the 2B subfamily (PMID 12694866).
  - Gemfibrozil + UDPglucuronate => UDP + Gemfibrozil glucuronide; tissue liver; rate law Michaelis-Menten; recombinant; pH 7.4, 37 °C; Vmax/Km(Gemfibrozil) 0.0001267 to 0.0002833 l g^-1 s^-1, concentration(Gemfibrozil) 0 to 0.0005 M, Km(Gemfibrozil) 1.6e-05 to 2.3e-05 M, concentration(UDPglucuronate) 0.002 M, concentration(unknown compound) 0.005 to 0.03 mg/ml, Vmax 2.9e-09 to 4.367e-09 mol s^-1 g^-1